An enzyme

[Reaction]
* geranyl diphosphate = myrcene + diphosphate

[Reactions in KEGG]
* Geranyl diphosphate <=> Myrcene + Diphosphate (R02009)

[Substrates]
* geranyl diphosphate

[Products]
* myrcene; diphosphate

[Pathways]
* Monoterpenoid biosynthesis (map00902)
* Biosynthesis of secondary metabolites (map01110)

The enzyme described above: myrcene synthase
EC 4.2.3.15
Class: Lyases > Carbon-oxygen lyases > Acting on phosphates
Systematic name: geranyl-diphosphate diphosphate-lyase (myrcene-forming)

[Comment]
* A recombinant enzyme (also known as a monoterpene synthase or cyclase) from the grand fir (Abies grandis) requires Mn2+ and K+ for activity. Mg2+ is essentially ineffective as the divalent metal ion cofactor.

[Orthologs]
* (-)-camphene/tricyclene/(4S)-limonene/myrcene synthase (TPS3, K21925)
* myrcene/ocimene synthase (K12467): Arabidopsis TPS10, AT3G25810

[History]
* EC 4.2.3.15 created 2000 as EC 4.1.99.9, transferred 2000 to EC 4.2.3.15

[References]
* Bohlmann J et al. Monoterpene synthases from grand fir (Abies grandis). cDNA isolation, characterization, and functional expression of myrcene synthase, (-)-(4S)-limonene synthase, and (-)-(1S,5S)-pinene synthase. J Biol Chem 272:21784-92 (1997) PMID:9268308
